EC 2.6.1.119: vanillin aminotransferase

Reaction catalysed:
- vanillin + L-alanine = vanillylamine + pyruvate
Comments:
- The enzyme participates in the biosynthesis of capsaicinoids in pungent cultivars of Capsicum sp.
- In vivo it has only been assayed in the reverse direction, where the preferred amino group acceptors were found to be pyruvate and oxaloacetate.
Class: Transferases (EC 2.-.-.-) > Transferring nitrogenous groups (EC 2.6.-.-) > Transaminases (EC 2.6.1.-)
Rhea reactions: vanillin + L-alanine = vanillylamine + pyruvate (RHEA:63828)
Pathways recorded on its proteins:
- Aromatic compound metabolism; phenylpropanoid biosynthesis (2)

Swiss-Prot proteins (3 in 3 organisms):
- Capsicum annuum (Capsicum pepper): VAMT (E1AQY3)
- Capsicum chinense (Scotch bonnet) (Bonnet pepper): VAMT (O82521)
- Capsicum frutescens (Cayenne pepper) (Tabasco pepper): PAMT (D6R3B6)
